Glycine, serine and threonine metabolism in Cricetulus griseus
Subsystem of iCHOv1_DG44, a genome-scale metabolic model of Cricetulus griseus. It holds 13 reactions and 13 genes.
The model file names no subsystems; reactions are grouped by the subsystem or pathway that their identifiers have in BiGG, VMH, KEGG or MetaCyc, so a group may be only a fragment of its pathway.

reaction | equation | compartment | EC | gene rule | PMID
R01465m: L-threonine 3-dehydrogenase, mitochondrial | NAD+ + L-Threonine <=> L-2-Amino-3-oxobutanoate + H+ + NADH | mitochondria | 1.1.1.103 | LOC100759874 | -
AOBUTDsm: L-2-amino-3-oxobutanoate decarboxylation, mitochondrial  (spontaneous) | L-2-Amino-3-oxobutanoate + H+ => Aminoacetone + CO2 | mitochondria | 1.1.1.381 | - | -
BETALDHx: Betaine-aldehyde dehydrogenase | Betaine aldehyde + H2O + NAD+ <=> Glycine betaine + 2 H+ + NADH | cytosol | 1.2.1.8 | Aldh7a1 or Aldh9a1 | -
BETALDHxm: Betaine-aldehyde dehydrogenase, mitochondrial | Betaine aldehyde + H2O + NAD+ => Glycine betaine + 2 H+ + NADH | mitochondria | 1.2.1.8 | Aldh7a1 | -
DMGDHm: Dimethylglycine dehydrogenase, mitochondrial | N,N-Dimethylglycine + FAD + H2O => FADH2 + Formaldehyde + Sarcosine | mitochondria | - | Dmgdh | -
GCC2bim: Glycine cleavage system  lipoamide  irreversible  mitochondrial | S aminomethyldihydrolipoamide + 5,6,7,8-Tetrahydrofolate => Dihydrolipoamide + 5,10-Methylenetetrahydrofolate + Ammonium | mitochondria | 2.1.2.10 | Amt and (Gcsh or LOC100756550) | -
GHMT2rm: Glycine hydroxymethyltransferase  reversible  mitochondrial | L-Serine + 5,6,7,8-Tetrahydrofolate <=> Glycine + H2O + 5,10-Methylenetetrahydrofolate | mitochondria | 2.1.2.1 | Shmt2 | -
ALASm: 5 aminolevulinate synthase | Glycine + H+ + Succinyl-CoA => 5-Amino-4-oxopentanoate + CO2 + CoA | mitochondria | 2.3.1.37 | Alas2 or Gcat or Alas1 | -
GCCbim: Glycine cleavage complex  lipoylprotein  irreversible  mitochondrial | S Aminomethyldihydrolipoylprotein + 5,6,7,8-Tetrahydrofolate => Dihydrolipolprotein + 5,10-Methylenetetrahydrofolate + Ammonium | mitochondria | 2.1.2.10 | Amt and (Gcsh or LOC100756550) | -
GLYOp: Glycine oxidase, perixosomal | Glycine + H2O + O2 => Glyoxylate + Hydrogen peroxide + Ammonium | peroxisome/glyoxysome | 1.4.3.19, 1.4.3.3 | - | -
SPTix: Serine-pyruvate aminotransferase (irreversible), peroxisomal | Pyruvate + L-Serine <=> L-Alanine + Hydroxypyruvate | peroxisome/glyoxysome | 2.6.1.51 | Agxt | -
ALR: Aldose reductase | H2O + Methylglyoxal + NADP+ => 2 H+ + NADPH + Pyruvate | cytosol | 1.2.1.19, 1.2.1.49, 1.2.1.23 | Akr1b1 | -
OBDHc: 2-Oxobutanoate dehydrogenase, cytosolic | 2-Oxobutanoate + CoA + NAD+ => CO2 + NADH + Propanoyl-CoA | cytosol | - | - | -